enabled by PSD1 Scer
Organism: Saccharomyces cerevisiae S288C
Type: Gene Ontology causal activity model

Activities:
1. phosphatidylserine decarboxylase activity, enabled by PSD1 [PMID 23124206]
   occurs in: endoplasmic reticulum membrane [PMID 34818062]
   part of: lipid droplet formation [PMID 34818062]

Gene products: PSD1